# Melanotic medulloblastoma
Organism: Homo sapiens
Source: DisGeNet, disease

Members (43):
1. APC, ATOH1, BRCA2, BRD2, BRD3, BRD4, CCNE1, CDK6, CTNNB1, DNMT1, EHMT1, ERBB2, ESR2, FLI1, HIC1, IRS2, KAT6A, KDM4B, KDM4C, L3MBTL2, L3MBTL3, MPL, MYC, MYCL, MYCN, OTX2, PDGFRA, PIK3CG, PRAME, PTCH1, PTCH2, RASSF1, S100A10, S100A4, S100A6, SCG5, SCML2, SKP2, SMYD4, STAT3, STRADA, SUFU, VAV1